Guyton1972_AtrialNatriureticPeptide (BioModels MODEL0911272039)

Publication: PMID 4334846

This a model from the article:
Circulation: overall regulation.
Guyton AC, Coleman TG, Granger HJ. Annu Rev Physiol 1972;34:13-46 4334846 ,
Abstract:
No abstract available
This model was taken from the CellML repository and automatically converted to SBML.
The original model was: Guyton AC, Coleman TG, Granger HJ. (2008) - version02
The original CellML model was created by:
Terkildsen, Jonna,
The University of Auckland
Auckland Bioengineering Institute


Rules and equations
- d(ANPC)/dt = (ANP1 - ANPC) / (tu * ANPTC)
- ANPL = {0 if PLA - 1 < 0; otherwise PLA - 1}
- ANPR2 = {0 if (PRA + 1) * 2 < 0; otherwise (PRA + 1) * 2}
- ANP = (ANPL + ANPR2) / 3
- ANP1 = {ANPKNS if ANPKNS > 0; otherwise ANP + ANPINF}
- ANPX1 = ANPXUL - ANPXUL / (0.555556 * (1 + ANPC))
- ANPX = {-1 if 1 + ANPX1 < 0; otherwise ANPX1}

Parameters
PLA = 2; PRA = 0.00852183; ANPC = 1; ANPKNS = 0; ANPINF = 0; ANPTC = 4; ANPXUL = 10; tu (time_unit) = 1 time